N-(2-hydroxybenzyl)-2-(4-iodo-2,5-dimethoxyphenyl)ethan-1-aminium
Homo sapiens, Comparative Toxicogenomics Database, MeSH C000626350

N-(2-hydroxybenzyl)-2-(4-iodo-2,5-dimethoxyphenyl)ethan-1-aminium results in decreased activity of protein:
- KCNH2 (PMID 34843874)
